MNXR186113: reaction in the MetaNetX namespace

Reaction: Oxidized-flavodoxins (MNXM1105930) + O-(S-7-oxoheptanoylpantetheine-4'-phosphoryl)serine residue (MNXM114468) + H2O (WATER) = Reduced-flavodoxins (MNXM1107626) + Pimelyl-[acyl-carrier protein] (MNXM727688)
Not balanced or not checked.
Compounds:
- Oxidized-flavodoxins (MNXM1105930; seedM:cpd27758)
- O-(S-7-oxoheptanoylpantetheine-4'-phosphoryl)serine residue (MNXM114468; chebi:136910), C21H35N3O10PS*2, charge -1, SMILES [*]N[C@@H](COP(=O)([O-])OCC(C)(C)[C@@H](O)C(=O)NCCC(=O)NCCSC(=O)CCCCCC=O)C([*])=O
- H2O (WATER; mnx:WATER), H2O, charge 0, SMILES [H]O[H]
- Reduced-flavodoxins (MNXM1107626; seedM:cpd28083)
- Pimelyl-[acyl-carrier protein] (MNXM727688; seedM:cpd21087)

The same reaction in each source database:
- ModelSEED rxn45111: H2O + Oxidized-flavodoxins + 7-Oxoheptanoyl-ACPs = H+ + Pimelyl-[acyl-carrier protein] + Reduced-flavodoxins
